# ATP + Ubiquitin + Protein lysine <=> AMP + Diphosphate + Protein N-ubiquityllysine
KEGG reaction R03876

Equation:
ATP + Ubiquitin + Protein lysine <=> AMP + Diphosphate + Protein N-ubiquityllysine

Compounds:
* ATP (C00002, C10H16N5O13P3)
* Diphosphate (C00013, H4P2O7)
* AMP (C00020, C10H14N5O7P)
* Ubiquitin (C00496)
* Protein lysine (C02188, C7H13N3O2R2)
* Protein N-ubiquityllysine (C03635)
